Fatty acid degradation in Saccharomyces cerevisiae S288C
Subsystem of OptFlux repository model iIN800, a genome-scale metabolic model of Saccharomyces cerevisiae S288C. It holds 46 reactions and 6 genes.

- trans-2-4-diene-CoA → trans-3-C14-CoA in the cytosol. Peroxisomal 2,4-dienoyl-CoA reductase SPS19 (EC 1.3.1.34), encoded by SPS19 [YNL202W].
- trans-3-C14-CoA → trans-2-C14-CoA in the cytosol. 3,2-trans-enoyl-CoA isomerase (EC 5.3.3.8), encoded by ECI1 [YLR284C].
- trans-2-C14-CoA → 3-hydroxy-C14-CoA in the cytosol. Acyl-coenzyme A oxidase (EC 1.3.3.6), encoded by POX1 [YGL205W].
- NAD(+)_C21H27N7O14P2 + 3-hydroxy-C14-CoA → NADH_C21H29N7O14P2 + 3-keto-C14-CoA in the cytosol. D-3-hydroxyacyl-CoA dehydrogenase (EC 1.1.1.-), encoded by FOX2 [YKR009C].
- coenzyme A_C21H36N7O16P3S + 3-keto-C14-CoA → lauroyl-CoA_C33H58N7O17P3S + acetyl-CoA_C23H38N7O17P3S in the cytosol. 3-ketoacyl-CoA thiolase, peroxisomal (EC 2.3.1.16), encoded by POT1 [YIL160C].
- oxygen + lauroyl-CoA_C33H58N7O17P3S → trans-delta2-dodecaenoyl-CoA + hydrogen peroxide_H2O2 in the cytosol. Acyl-coenzyme A oxidase (EC 1.3.3.6), encoded by POX1 [YGL205W].
- trans-2-4-diene-CoA → trans-3-C18-CoA in the cytosol. Peroxisomal 2,4-dienoyl-CoA reductase SPS19 (EC 1.3.1.34), encoded by SPS19 [YNL202W].
- trans-3-C18-CoA → trans-2-C18-CoA in the cytosol. 3,2-trans-enoyl-CoA isomerase (EC 5.3.3.8), encoded by ECI1 [YLR284C].
- trans-2-C18-CoA → 3-hydroxy-C18-CoA in the cytosol. Acyl-coenzyme A oxidase (EC 1.3.3.6), encoded by POX1 [YGL205W].
- 3-hydroxy-C18-CoA + NAD(+)_C21H27N7O14P2 → NADH_C21H29N7O14P2 + 3-keto-C18-CoA in the cytosol. D-3-hydroxyacyl-CoA dehydrogenase (EC 1.1.1.-), encoded by FOX2 [YKR009C].
- coenzyme A_C21H36N7O16P3S + 3-keto-C18-CoA → palmitoyl-CoA_C37H66N7O17P3S + acetyl-CoA_C23H38N7O17P3S in the cytosol. 3-ketoacyl-CoA thiolase, peroxisomal (EC 2.3.1.16), encoded by POT1 [YIL160C].
- oxygen + palmitoyl-CoA_C37H66N7O17P3S → trans-2-C16-CoA + hydrogen peroxide_H2O2 in the cytosol. Acyl-coenzyme A oxidase (EC 1.3.3.6), encoded by POX1 [YGL205W].
- trans-2-C16-CoA → 3-hydroxy-C16-CoA in the cytosol. Acyl-coenzyme A oxidase (EC 1.3.3.6), encoded by POX1 [YGL205W].
- NAD(+)_C21H27N7O14P2 + 3-hydroxy-C16-CoA → NADH_C21H29N7O14P2 + 3-keto-C16-CoA in the cytosol. D-3-hydroxyacyl-CoA dehydrogenase (EC 1.1.1.-), encoded by FOX2 [YKR009C].
- coenzyme A_C21H36N7O16P3S + 3-keto-C16-CoA → acetyl-CoA_C23H38N7O17P3S + myristoyl-CoA_C35H62N7O17P3S in the cytosol. 3-ketoacyl-CoA thiolase, peroxisomal (EC 2.3.1.16), encoded by POT1 [YIL160C].
- oxygen + myristoyl-CoA_C35H62N7O17P3S → hydrogen peroxide_H2O2 + trans-2-C14-CoA in the cytosol. Acyl-coenzyme A oxidase (EC 1.3.3.6), encoded by POX1 [YGL205W].
- trans-2-4-diene-CoA → trans-3-C16-CoA in the cytosol. Peroxisomal 2,4-dienoyl-CoA reductase SPS19 (EC 1.3.1.34), encoded by SPS19 [YNL202W].
- trans-3-C16-CoA → trans-2-C16-CoA in the cytosol. 3,2-trans-enoyl-CoA isomerase (EC 5.3.3.8), encoded by ECI1 [YLR284C].
- oxygen + free fatty acids diene even-CoA → trans-3-5-diene-CoA + hydrogen peroxide_H2O2 in the cytosol. Acyl-coenzyme A oxidase (EC 1.3.3.6), encoded by POX1 [YGL205W].
- oxygen + tetradecanoyl-9-ene-CoA → trans-2-C141-CoA + hydrogen peroxide_H2O2 in the cytosol. Acyl-coenzyme A oxidase (EC 1.3.3.6), encoded by POX1 [YGL205W].
- trans-2-C141-CoA → trans-3-C14-CoA in the cytosol. Peroxisomal 2,4-dienoyl-CoA reductase SPS19 (EC 1.3.1.34), encoded by SPS19 [YNL202W].
- oxygen + octadecanoyl-9-ene-CoA → hydrogen peroxide_H2O2 + trans-2-C181-CoA in the cytosol. Acyl-coenzyme A oxidase (EC 1.3.3.6), encoded by POX1 [YGL205W].
- trans-2-C181-CoA → trans-3-C18-CoA in the cytosol. Peroxisomal 2,4-dienoyl-CoA reductase SPS19 (EC 1.3.1.34), encoded by SPS19 [YNL202W].
- oxygen + octadecanoyl-CoA_C39H70N7O17P3S → trans-2-C18-CoA + hydrogen peroxide_H2O2 in the cytosol. Acyl-coenzyme A oxidase (EC 1.3.3.6), encoded by POX1 [YGL205W].
- oxygen + hexadecanoyl-9-ene-CoA → trans-2-C161-CoA + hydrogen peroxide_H2O2 in the cytosol. Acyl-coenzyme A oxidase (EC 1.3.3.6), encoded by POX1 [YGL205W].
- trans-2-C161-CoA → trans-3-C16-CoA in the cytosol. Peroxisomal 2,4-dienoyl-CoA reductase SPS19 (EC 1.3.1.34), encoded by SPS19 [YNL202W].
- acyl CoAs → coenzyme A_C21H36N7O16P3S + acyl acids in the cytosol. Peroxisomal acyl-coenzyme A thioester hydrolase 1 (EC 3.1.2.2), encoded by TES1 [YJR019C].
- coenzyme A_C21H36N7O16P3S + 3-keto-octanoyl-CoA → hexanoyl-CoA_C27H46N7O17P3S + acetyl-CoA_C23H38N7O17P3S in the cytosol. 3-ketoacyl-CoA thiolase, peroxisomal (EC 2.3.1.16), encoded by POT1 [YIL160C].
- oxygen + hexanoyl-CoA_C27H46N7O17P3S → hydrogen peroxide_H2O2 + trans-delta2-hexaenoyl-CoA in the cytosol. Acyl-coenzyme A oxidase (EC 1.3.3.6), encoded by POX1 [YGL205W].
- trans-delta2-hexaenoyl-CoA → 3-hydroxyhexanoyl-CoA_C27H46N7O18P3S in the cytosol. Acyl-coenzyme A oxidase (EC 1.3.3.6), encoded by POX1 [YGL205W].
- NAD(+)_C21H27N7O14P2 + 3-hydroxyhexanoyl-CoA_C27H46N7O18P3S → NADH_C21H29N7O14P2 + 3-oxohexanoyl-CoA_C27H44N7O18P3S in the cytosol. D-3-hydroxyacyl-CoA dehydrogenase (EC 1.1.1.-), encoded by FOX2 [YKR009C].
- coenzyme A_C21H36N7O16P3S + 3-oxohexanoyl-CoA_C27H44N7O18P3S → acetyl-CoA_C23H38N7O17P3S + butyryl-CoA_C25H42N7O17P3S in the cytosol. 3-ketoacyl-CoA thiolase, peroxisomal (EC 2.3.1.16), encoded by POT1 [YIL160C].
- oxygen + butyryl-CoA_C25H42N7O17P3S → trans-delta2-butaenoyl-CoA + hydrogen peroxide_H2O2 in the cytosol. Acyl-coenzyme A oxidase (EC 1.3.3.6), encoded by POX1 [YGL205W].
- trans-delta2-butaenoyl-CoA → 3-hydroxybutanoyl-CoA_C25H42N7O18P3S in the cytosol. Acyl-coenzyme A oxidase (EC 1.3.3.6), encoded by POX1 [YGL205W].
- 3-hydroxybutanoyl-CoA_C25H42N7O18P3S + NAD(+)_C21H27N7O14P2 → 3-keto-butanoyl-CoA + NADH_C21H29N7O14P2 in the cytosol. D-3-hydroxyacyl-CoA dehydrogenase (EC 1.1.1.-), encoded by FOX2 [YKR009C].
- coenzyme A_C21H36N7O16P3S + 3-keto-butanoyl-CoA → 2 acetyl-CoA_C23H38N7O17P3S in the cytosol. 3-ketoacyl-CoA thiolase, peroxisomal (EC 2.3.1.16), encoded by POT1 [YIL160C].
- coenzyme A_C21H36N7O16P3S + 3-keto-decanoyl-CoA → octanoyl-CoA_C29H50N7O17P3S + acetyl-CoA_C23H38N7O17P3S in the cytosol. 3-ketoacyl-CoA thiolase, peroxisomal (EC 2.3.1.16), encoded by POT1 [YIL160C].
- oxygen + octanoyl-CoA_C29H50N7O17P3S → hydrogen peroxide_H2O2 + trans-delta2-octaenoyl-CoA in the cytosol. Acyl-coenzyme A oxidase (EC 1.3.3.6), encoded by POX1 [YGL205W].
- trans-delta2-octaenoyl-CoA → 3-hydroxyoctanoyl-CoA_C29H50N7O18P3S in the cytosol. Acyl-coenzyme A oxidase (EC 1.3.3.6), encoded by POX1 [YGL205W].
- NAD(+)_C21H27N7O14P2 + 3-hydroxyoctanoyl-CoA_C29H50N7O18P3S → NADH_C21H29N7O14P2 + 3-keto-octanoyl-CoA in the cytosol. D-3-hydroxyacyl-CoA dehydrogenase (EC 1.1.1.-), encoded by FOX2 [YKR009C].
- coenzyme A_C21H36N7O16P3S + 3-keto-dodecanoyl-CoA → acetyl-CoA_C23H38N7O17P3S + decanoyl-CoA_C31H54N7O17P3S in the cytosol. 3-ketoacyl-CoA thiolase, peroxisomal (EC 2.3.1.16), encoded by POT1 [YIL160C].
- oxygen + decanoyl-CoA_C31H54N7O17P3S → trans-delta2-decaenoyl-CoA + hydrogen peroxide_H2O2 in the cytosol. Acyl-coenzyme A oxidase (EC 1.3.3.6), encoded by POX1 [YGL205W].
- trans-2-decaenoyl-CoA → 3-hydroxydecanoyl-CoA_C31H54N7O18P3S in the cytosol. Acyl-coenzyme A oxidase (EC 1.3.3.6), encoded by POX1 [YGL205W].
- 3-hydroxydecanoyl-CoA_C31H54N7O18P3S + NAD(+)_C21H27N7O14P2 → NADH_C21H29N7O14P2 + 3-keto-decanoyl-CoA in the cytosol. D-3-hydroxyacyl-CoA dehydrogenase (EC 1.1.1.-), encoded by FOX2 [YKR009C].
- trans-2-dodecaenoyl-CoA → 3-hydroxylauroyl-CoA_C33H58N7O18P3S in the cytosol. Acyl-coenzyme A oxidase (EC 1.3.3.6), encoded by POX1 [YGL205W].
- NAD(+)_C21H27N7O14P2 + 3-hydroxylauroyl-CoA_C33H58N7O18P3S → NADH_C21H29N7O14P2 + 3-keto-dodecanoyl-CoA in the cytosol. D-3-hydroxyacyl-CoA dehydrogenase (EC 1.1.1.-), encoded by FOX2 [YKR009C].